Pathway figure: Presentation of the action of ghrelin on autophagy
Paper: Emerging Relevance of Ghrelin in Programmed Cell Death and Its Application in Diseases. Xue Zhang, et al. Int J Mol Sci. 2023 Dec;24(24). PMC10743592, F2
Candidate Homo sapiens genes, from OCR of the figure and alias matching: MTOR, ATG13, ULK1, ULK2, COPD

Caption: Presentation of the action of ghrelin on autophagy. The effects of ghrelin on autophagy mainly focus on the mTOR/ULK signaling pathway. Ghrelin has positive or negative regulation on autophagy. On the one hand, ghrelin can increase the level of AMPK to enhance autophagy to provide treatment for cardiovascular diseases, intestinal sepsis, and neurodegenerative diseases. On the other hand, ghrelin can prevent autophagy by increasing the levels of PI2K/Akt or MAPK/Erk1/2 signaling pathway, which can be applied in liver fibrosis, COPD, glaucomatous injury, NAFLD, COH, and others. The rising arrow represents the increased levels, while the falling arrow represents the decreased levels. The figure is made using Biorender
